Events in order:
1. Molecular initiating event: Disruption of the regulatory function of dopamine signaling components. [molecular level]
2. Key event: Increase, transcription of the dopamine transporter (SLC6A3) gene [molecular level]
3. Key event: Increase, transcription of the dopamine receptor (drd) gene. [molecular level]
4. Key event: Increase, Dopaminergic activity [cellular level]
5. Key event: Increased, Ataxia, paralysis, or hyperactivity [organ level]
6. Key event: Reduced, Swimming performance [individual level]
7. Adverse outcome: Increase, nerve spasm [individual level]

Causal links:
- Disruption of the regulatory function of dopamine signaling components. leads to Increase, transcription of the dopamine transporter (SLC6A3) gene (adjacent, evidence moderate, quantitative understanding moderate)
- Disruption of the regulatory function of dopamine signaling components. leads to Increase, transcription of the dopamine receptor (drd) gene. (adjacent, evidence moderate, quantitative understanding moderate)
- Increase, transcription of the dopamine transporter (SLC6A3) gene leads to Increase, Dopaminergic activity (adjacent, evidence moderate, quantitative understanding moderate)
- Increase, transcription of the dopamine receptor (drd) gene. leads to Increase, Dopaminergic activity (adjacent, evidence moderate, quantitative understanding moderate)
- Increase, Dopaminergic activity leads to Increased, Ataxia, paralysis, or hyperactivity (adjacent, evidence moderate, quantitative understanding moderate)
- Increased, Ataxia, paralysis, or hyperactivity leads to Reduced, Swimming performance (adjacent, evidence moderate, quantitative understanding moderate)
- Reduced, Swimming performance leads to Increase, nerve spasm (adjacent, evidence moderate, quantitative understanding moderate)

Name: Behavioral abnormalities due to increased expression of dopamine transporter and receptor-related genes
Adverse outcome pathway 611, AOP-Wiki. Short name: Behavioral abnormalities due to increased expression of dopamine-related genes

Known modulating factors:
Modulating Factor (MF) | Influence or Outcome | KER(s) involved
| |